EC 2.7.1.107: diacylglycerol kinase (ATP) (BRENDA) (part 6 of 8)
Reaction: ATP + 1,2-diacyl-sn-glycerol = ADP + 1,2-diacyl-sn-glycerol 3-phosphate

Kai, M.; Yasuda, S.; Imai, S.; Toyota, M.; Kanoh, H.; Sakane, F. Diacylglycerol kinase alpha enhances protein kinase Czeta-dependent phosphorylation at Ser311 of p65/RelA subunit of nuclear factor-kappaB (2009), FEBS Lett., 583, 3265-3268.
Organisms: Homo sapiens, Sus scrofa
Protein: DGKA (P23743) [Homo sapiens]; DGKA (P20192) [Sus scrofa]
Natural substrates and products: ATP + 1,2-diacylglycerol -> ADP + 1,2-diacyl-sn-glycerol 3-phosphate [Homo sapiens, Sus scrofa]
Cofactors: ATP [Homo sapiens, Sus scrofa]
Function: physiological function (isoform DGKalpha positively regulates tumor nuclear factor-alpha-dependent necrosis factor-kappaB activation via the protein kinase Czeta-mediated Ser311 phosphorylation of p65/RelA, isoform DGKalpha does not affect phosphorylation of IkappaB, DGKalpha enhances phosphorylation of p65 at Ser311 but not at Ser468 or Ser536) [Homo sapiens, Sus scrofa]
Names used: DGKalpha [Homo sapiens, Sus scrofa]; diacylglycerol kinase alpha [Homo sapiens, Sus scrofa]

Yasuda, S.; Kai, M.; Imai, S.; Takeishi, K.; Taketomi, A.; Toyota, M.; Kanoh, H.; Sakane, F. Diacylglycerol kinase eta augments C-Raf activity and B-Raf/C-Raf heterodimerization (2009), J. Biol. Chem., 284, 29559-29570.
Organisms: Homo sapiens
Protein: DGKH (Q86XP1)
Substrates and products: ATP + 1,2-diacylglycerol -> ADP + 1,2-diacyl-sn-glycerol 3-phosphate
Cofactors: ATP
Function: malfunction (small interfering RNA-dependent knockdown of diacylglycerol kinase eta impairs the Ras/B-Raf/C-Raf/MEK/ERK pathway activated by epidermal growth factor in HeLa cells and inhibits cell proliferation); physiological function (overexpression of DGKeta1 can activate the Ras/B-Raf/C-Raf/MEK/ERK pathway in a DGK activity-independent manner, suggesting that DGKeta serves as a scaffold/adaptor protein, DGKeta activates C-Raf but not B-Raf)
Source tissue: HeLa cell
Variants: G392D (activity of the mutant is less than 1% of the wild type enzyme)
Names used: DGKeta1 (isoform); DGKeta2 (isoform); diacylglycerol kinase eta (isoform)

Lung, M.; Shulga, Y.V.; Ivanova, P.T.; Myers, D.S.; Milne, S.B.; Brown, H.A.; Topham, M.K.; Epand, R.M. Diacylglycerol kinase epsilon is selective for both acyl chains of phosphatidic acid or diacylglycerol (2009), J. Biol. Chem., 284, 31062-31073.
Organisms: Homo sapiens
Protein: DGKE (P52429)
Substrates and products: ATP + 1,2-dioleoyl-sn-glycerol -> ADP + 1,2-dioleoyl-sn-glycerol 3-phosphate (isoform DGKepsilon shows about 7% activity with 0.38 mol% 1,2-dioleoyl-sn-glycerol compared to 1-stearoyl-2-arachidonoyl-sn-glycerol); ATP + 1-arachidoyl-2-arachidonoyl-sn-glycerol -> ADP + ? (isoform DGKepsilon shows about 70% activity with 0.38 mol% 1-arachidoyl-2-arachidonoyl-sn-glycerol compared to 1-stearoyl-2-arachidonoyl-sn-glycerol); ATP + 1-palmitoyl-2-arachidonoyl-sn-glycerol -> ADP + 1-palmitoyl-2-arachidonoyl-sn-glycerol 3-phosphate (isoform DGKepsilon shows about 90% activity with 0.38 mol% 1-palmitoyl-2-arachidonoyl-sn-glycerol compared to 1-stearoyl-2-arachidonoyl-sn-glycerol); ATP + 1-stearoyl-2-arachidonoyl-sn-glycerol -> ADP + 1-stearoyl-2-arachidonoyl-sn-glycerol 3-phosphate (isoform DGKepsilon shows 100% activity with 0.38 mol% 1-stearoyl-2-arachidonoyl-sn-glycerol); ATP + 2-arachidonoyl-sn-glycerol -> ADP + 2-arachidonoyl-sn-glycerol 3-phosphate (isoform DGKepsilon shows substrate specificity for sn-2 arachidonoyl-diacylglycerol)
Cofactors: ATP
Inhibitors (-): 1,2-diarachidonoyl phosphatidic acid (about 55% relative activity in the presence of 1.5 mol%); 1-arachidoyl-2-arachidonoyl phosphatidic acid (about 70% relative activity in the presence of 1.5 mol%); 1-palmitoyl-2-arachidonoyl phosphatidic acid (about 50% relative activity in the presence of 1.5 mol%); 1-stearoyl-2-arachidonoyl phosphatidic acid (about 48% relative activity in the presence of 1.5 mol%); 1-stearoyl-2-oleoyl phosphatidic acid (about 70% relative activity in the presence of 1.5 mol%); phosphatidic acid (competitive inhibition)
Cloning: expressed in COS-7 cells and in baculovirus-infected Sf21 insect cells
Names used: DGKepsilon; diacylglycerol kinase epsilon

Jerga, A.; Miller, D.J.; White, S.W.; Rock, C.O. Molecular determinants for interfacial binding and conformational change in a soluble diacylglycerol kinase (2009), J. Biol. Chem., 284, 7246-7254.
Organisms: Staphylococcus aureus
Protein: dagK (Q6GFF9)
Substrates and products: ATP + 1,2-diacylglycerol -> ADP + 1,2-diacyl-sn-glycerol 3-phosphate; 1,2-diacylglycerol embedded in unilamellar dioleoyl-phosphatidylcholine vesicles is not a substrate for DgkB
Cofactors: ATP
Metals and ions: Mg2+ (required for activity, interfacial binding of DgkB requires a Mg2+-dependent conformational change)
Activators (+): dioleoyl-phosphatidylglycerol
Specific activity: 0.0004 µmol/min/mg (mutant enzyme D271A, specific activity is less than 0.0004 micromol/min/mg, in 50 mM HEPES, pH 7.4, 150 mM LiCl, 10 mM MgCl2, 5 mM ATP, and lipid vesicles); 0.0004 µmol/min/mg (mutant enzyme D68A, specific activity is less than 0.0004 micromol/min/mg, in 50 mM HEPES, pH 7.4, 150 mM LiCl, 10 mM MgCl2, 5 mM ATP, and lipid vesicles); 0.0004 µmol/min/mg (mutant enzyme E273A, specific activity is less than 0.0004 micromol/min/mg, in 50 mM HEPES, pH 7.4, 150 mM LiCl, 10 mM MgCl2, 5 mM ATP, and lipid vesicles); 0.0023 µmol/min/mg (mutant enzyme N96A, in 50 mM HEPES, pH 7.4, 150 mM LiCl, 10 mM MgCl2, 5 mM ATP, and lipid vesicles); 0.0024 µmol/min/mg (mutant enzyme D124A, in 50 mM HEPES, pH 7.4, 150 mM LiCl, 10 mM MgCl2, 5 mM ATP, and lipid vesicles); 0.0028 µmol/min/mg (mutant enzyme K15A/K165A, in 50 mM HEPES, pH 7.4, 150 mM LiCl, 10 mM MgCl2, 5 mM ATP, and lipid vesicles); 0.0031 µmol/min/mg (mutant enzyme T94A, in 50 mM HEPES, pH 7.4, 150 mM LiCl, 10 mM MgCl2, 5 mM ATP, and lipid vesicles); 0.0036 µmol/min/mg (mutant enzyme D97A, in 50 mM HEPES, pH 7.4, 150 mM LiCl, 10 mM MgCl2, 5 mM ATP, and lipid vesicles); 0.0062 µmol/min/mg (mutant enzyme D216A, in 50 mM HEPES, pH 7.4, 150 mM LiCl, 10 mM MgCl2, 5 mM ATP, and lipid vesicles); 0.0122 µmol/min/mg (mutant enzyme K15A, in 50 mM HEPES, pH 7.4, 150 mM LiCl, 10 mM MgCl2, 5 mM ATP, and lipid vesicles); 0.0139 µmol/min/mg (mutant enzyme K165A, in 50 mM HEPES, pH 7.4, 150 mM LiCl, 10 mM MgCl2, 5 mM ATP, and lipid vesicles); 0.0168 µmol/min/mg (mutant enzyme R100A, in 50 mM HEPES, pH 7.4, 150 mM LiCl, 10 mM MgCl2, 5 mM ATP, and lipid vesicles); 0.0249 µmol/min/mg (wild type enzyme, in 50 mM HEPES, pH 7.4, 150 mM LiCl, 10 mM MgCl2, 5 mM ATP, and lipid vesicles); 0.0256 µmol/min/mg (mutant enzyme R20A, in 50 mM HEPES, pH 7.4, 150 mM LiCl, 10 mM MgCl2, 5 mM ATP, and lipid vesicles)
Localisation: soluble
Variants: D124A (mutant shows strongly reduced activity); D216A (mutant shows strongly reduced activity); D271A (mutant shows almost no activity); D68A (mutant shows almost no activity); D97A (mutant shows strongly reduced activity); E273A (mutant shows almost no activity); K15A (mutant shows reduced activity); K15A/K165A (mutant shows strongly reduced activity); K165A (mutant shows reduced activity); N96A (mutant shows strongly reduced activity); R100A (mutant shows reduced activity); R20A (mutant shows wild type activity); T94A (mutant shows strongly reduced activity)
Cloning: expressed in Escherichia coli BL21(DE3) cells
Purification: Ni-NTA column chromatography
Names used: DAG kinase; DgkB

Hozumi, Y.; Watanabe, M.; Goto, K. Signaling cascade of diacylglycerol kinase beta in the pituitary intermediate lobe: Dopamine D2 receptor/phospholipase Cbeta4/diacylglycerol kinase beta/protein kinase Calpha (2010), J. Histochem. Cytochem., 58, 119-129.
Organisms: Rattus norvegicus
Substrates and products: ATP + 1,2-diacylglycerol -> ADP + 1,2-diacyl-sn-glycerol 3-phosphate
Cofactors: ATP
Localisation: plasma membrane
Source tissue: pituitary gland (DGKbeta is the major isozyme in the pituitary gland, the signals are also detected intensely for isoform DGKzeta, moderately for DGKepsilon and faintly for DGKalpha, the signals for isoforms DGKgamma and DGKiota are below the detection level)
Names used: DGKalpha (isoform); DGKbeta (isoform); DGKepsilon (isoform); DGKiota (isoform); DGKzeta (isoform); diacylglycerol kinase beta

Kim, K.; Yang, J.; Kim, E. Diacylglycerol kinases in the regulation of dendritic spines (2010), J. Neurochem., 112, 577-587.
Organisms: Mus musculus, Rattus norvegicus
Protein: Dgkz (Q80UP3) [Mus musculus]; Dgkz (O08560) [Rattus norvegicus]
Substrates and products: ATP + 1,2-diacylglycerol -> ADP + 1,2-diacyl-sn-glycerol 3-phosphate [Rattus norvegicus, Mus musculus]
Cofactors: ATP [Rattus norvegicus, Mus musculus]
Function: malfunction (knockdown of DGKfzeta in cultured neurons decreases spine density) [Rattus norvegicus, Mus musculus]; physiological function (isoform DGKf appears to form a multi-protein complex with functionally related proteins to organize efficient 1,2-diacylglycerol and 1,2-diacyl-sn-glycerol 3-phosphate signaling pathways at excitatory synapses, the DGKzeta isoform at excitatory postsynaptic sites is critically involved in spine maintenance, DGKzeta promotes neurite outgrowth) [Rattus norvegicus, Mus musculus]
Expression: up-regulated (DGKzeta mRNA levels are increased in mice on a high-fat diet, but are lower in those that become obese by a high-fat diet) [Mus musculus]; up-regulated (DGKzeta mRNA levels are increased in rats on a high-fat diet, but are lower in those that become obese by a high-fat diet) [Rattus norvegicus]
Localisation: dendrite [Rattus norvegicus, Mus musculus]; nucleus (a portion of intracellular DGKzeta protein is localized to the nucleus) [Rattus norvegicus, Mus musculus]
Source tissue: cerebellum [Rattus norvegicus, Mus musculus]; hippocampus [Rattus norvegicus, Mus musculus]; neuron (dendritic spines on neuronal dendrites) [Rattus norvegicus, Mus musculus]; olfactory bulb [Rattus norvegicus, Mus musculus]
Names used: DGKzeta [Rattus norvegicus, Mus musculus]

Abramovici, H.; Mojtabaie, P.; Parks, R.J.; Zhong, X.P.; Koretzky, G.A.; Topham, M.K.; Gee, S.H. Diacylglycerol kinase zeta regulates actin cytoskeleton reorganization through dissociation of Rac1 from RhoGDI (2009), Mol. Biol. Cell, 20, 2049-2059.
Organisms: Mus musculus
Protein: Dgkz (Q80UP3)
Substrates and products: ATP + 1,2-diacylglycerol -> ADP + 1,2-diacyl-sn-glycerol 3-phosphate
Cofactors: ATP
Function: physiological function (diacylglycerol kinase zeta regulates actin cytoskeleton reorganization through dissociation of Rac1 from RhoGDI)
Source tissue: embryonic fibroblast; MEF cell
Names used: DGKzeta; diacylglycerol kinase zeta

Nakano, T.; Iseki, K.; Hozumi, Y.; Kawamae, K.; Wakabayashi, I.; Goto, K. Brain trauma induces expression of diacylglycerol kinase zeta in microglia (2009), Neurosci. Lett., 461, 110-115.
Organisms: Rattus norvegicus
Protein: Dgkz (O08560)
Substrates and products: ATP + 1,2-diacylglycerol -> ADP + 1,2-diacyl-sn-glycerol 3-phosphate
Cofactors: ATP
Expression: down-regulated (as early as 1h after cryoinjury, DGKzeta-immunoreactivity is greatly decreased in the afflicted cerebral cortex and almost disappears in the necrotic core. On day 7 after cryoinjury, however, DGKzeta-immunoreactivity reappears in this area); up-regulated (DGKzeta is induced in activated microglia in brain trauma)
Source tissue: brain; microglia (DGKzeta-immunoreactivity is clearly detected in Iba1-immunoreactive cells of an oval or ameboid shape in the scar region, which represent activated microglia and/or macrophages. DGKzeta-immunoreactivity is not detected in Iba1-immunoreactive, resting microglia of ramified and dendritic configuration in the intact cortex)
Names used: DGKzeta; diacylglycerol kinase zeta

Van Horn, W.; Kim, H.; Ellis, C.; Hadziselimovic, A.; Sulistijo, E.; Karra, M.; Tian, C.; Soennichsen, F.; Sanders, C. Solution nuclear magnetic resonance structure of membrane-integral diacylglycerol kinase (2009), Science, 324, 1726-1729.
Organisms: Escherichia coli
Protein: dgkA (P0ABN1)
Natural substrates and products: ATP + 1,2-diacylglycerol -> ADP + 1,2-diacyl-sn-glycerol 3-phosphate
Cofactors: ATP
Metals and ions: Mg2+ (required for activity)
Localisation: membrane
Subunits: homotrimer (solution nuclear magnetic resonance method)
Names used: DAGK

Gellett, A.M.; Kharel, Y.; Sunkara, M.; Morris, A.J.; Lynch, K.R. Biosynthesis of alkyl lysophosphatidic acid by diacylglycerol kinases (2012), Biochem. Biophys. Res. Commun., 422, 758-763.
Organisms: Homo sapiens
Substrates and products: ATP + 1,2-dioleoyl-sn-glycerol -> ADP + 1,2-dioleoyl-sn-glycerol 3-phosphate (about 15fold the rate of 1-O-hexadecyl-sn-glycerol phosphorylation, isoforms diacylglycerol kinase alpha, beta, gamma, delta1, delta1, zeta, jota, theta); ATP + 1-O-hexadecyl-2-sn-acetyl glycerol -> ADP + 1-O-hexadecyl-2-sn-acetyl glycerol 3-phosphate (about 12fold the rate of 1-O-hexadecyl-sn-glycerol phosphorylation, isoforms diacylglycerol kinase alpha, beta, gamma, delta1, delta1, zeta, jota, theta); ATP + 1-O-hexadecyl-sn-glycerol -> ADP + 1-O-hexadecyl-sn-glycerol 3-phosphate; alkyl-lysophosphatidic acid can be produced in SKOV-3 cells by diacylglycerol kinase-mediated phosphorylation of 1-O-hexadecyl-sn-2-acetyl glycerol followed by deacetylation of 1-O-hexadecyl-sn-2-acetyl glycerol 3-phosphate. Production of alkyl-lysophosphatidic acid is stimulated by sphingosine and its analogues
Activators (+): (S)-2-amino-2-((S)-6-octyl-1,2,3,4-tetrahydronaphthalen-2-yl)propan-1-ol (analogue of FTY720, 0.01 mM increase phosphorylation of 1-O-hexadecyl-sn-2-acetyl glycerol by isoform diacylglycerol kinase alpha about 3.5fold.); FTY720 (in presence of 0.01 mM FTY720, phosphorylation of 1-O-hexadecyl-sn-2-acetyl glycerol by isoforms diacylglycerol kinase alpha, beta or gamma is 3fold increased); sphingosine (in presence of 0.01 mM sphingosine, phosphorylation of 1-O-hexadecyl-sn-2-acetyl glycerol by isoforms diacylglycerol kinase alpha, beta or gamma is 7-9fold increased)
Function: physiological function (treating SKOV-3 ovarian cancer cell with a sphingosine analogue stimulates conversion of exogenous 1-alkyl-2-acetyl glycerol to alkyl-lysophosphatidic acid. Diacylglycerol kinase alpha may contribute significantly to the production of alkyl-lysophosphatidic acid in SKOV-3 cells, showing cross-talk between the sphingolipid and glycerol lipid pathways)
Source tissue: HEK-293T cell; SKOV-3 cell

Knight, M.J.; Joubert, M.K.; Plotkowski, M.L.; Kropat, J.; Gingery, M.; Sakane, F.; Merchant, S.S.; Bowie, J.U. Zinc binding drives sheet formation by the SAM domain of diacylglycerol kinase delta (2010), Biochemistry, 49, 9667-9676.
Organisms: Homo sapiens
Metals and ions: Zinc the sterile alpha motif domain of diacylglycerol kinase delta binds zinc at multiple sites, driving the organization of the enzyme into large sheets of polymers. A mutant enzyme containing a sterile alpha motif domain refractory to zinc binding diminishes the formation of cytoplasmic puncta, shows partially impaired regulation of transport to the plasma membrane, and lacks the ability to inhibit the formation of CopII coated vesicles
Variants: C20A mutant shows diminished Zn occupancy; C60A mutant shows diminished Zn occupancy; E35G mutant exhibits greatly reduced polymerization. Samples of the mutant incubated with an excess of zinc are shifted entirely to the insoluble fraction. In absence of zinc, most of the mutant protein sample is monomeric. In the presence of added zinc, the mutant organizes into large sheet structures; H16A mutant shows diminished Zn occupancy; H38A mutant shows diminished Zn occupancy; H3A mutant shows diminished Zn occupancy; H3A/C20A/H38A/C60A mutant shows a reduced zinc retention of 3%. Construct does not show any increase in turbidity after incubation with 50 microM zinc acetate. In the absence of zinc, short polymers are observed, much like the wild-type protein. When zinc is added, polymers increase in prevalence and length marginally but no large sheet structures are formed in 50 microM zinc. Mutant diminishes the formation of cytoplasmic puncta, shows partially impaired regulation of transport to the plasma membrane, and lacks the ability to inhibit the formation of CopII coated vesicles; V52E mutant exhibits greatly reduced polymerization, no polymers are visible in zinc-free conditions. After zinc addition, large sheet structures appear
Cloning: transfection of HEK-293 cells, COS-7 cells
Organism: isoform diacylglycerol kinase delta

Gantayet, A.; Jegatheswaran, J.; Jayakumaran, G.; Topham, M.K.; Epand, R.M. Endocannabinoids and diacylglycerol kinase activity (2011), Biochim. Biophys. Acta, 1808, 1050-1053.
Organisms: Homo sapiens
Protein: DGKE (P52429), DGKZ (Q13574) (DGKE (P52429): isoform diacylglycerolkinase epsilon; DGKZ (Q13574): isoform diacylglycerolkinase zeta)
Substrates and products: 2-arachidonoyl glycerol is a very poor substrate for the epsilon isoform of diacylglycerol kinases. 2-Oleoyl glycerol is also a poor substrate for this isoform of diacylglycerol kinases; 2-arachidonoyl glycerol is a very poor substrate for the zeta isoforms of diacylglycerol kinases. 2-Oleoyl glycerol is also a poor substrate for this isoform
Inhibitors (-): 2-arachidonoyl glycerol (inhibitor for both of the epsilon or the zeta isoforms of diacylglycerol kinase; inhibitor for both of the epsilon or the zeta isoforms of diacylglycerol kinase); 2-oleoyl glycerol (inhibits diacylglycerol kinase epsilon less than does 2-arachidonoyl glycerol; shows similar inhibitory potency for diacylglycerol kinase zeta as 2-arachidonoyl glycerol)
Application: medicine (enzyme is able to remove 1-stearoyl-2-arachidonoylglycerol, the precursor of the endocannabinoid 2-arachidonoyl glycerol)

Takeuchi, M.; Sakiyama, S.; Usuki, T.; Sakai, H.; Sakane, F. Diacylglycerol kinase delta1 transiently translocates to the plasma membrane in response to high glucose (2012), Biochim. Biophys. Acta, 1823, 2210-2216.
Organisms: Homo sapiens
Protein: DGKD (Q16760) (isoform diacylglycerol kinase delta)
Localisation: cytoplasm (isoform diacylglycerol kinase delta-1, but not a splice variant isoform diacylglycerol kinase delta-2 or the other type II isoform diacylglycerol kinase ny-1/2, translocates from the cytoplasm to the plasma membrane in HEK-293 and mouse myoblast C2C12 cells within 5 min in response to high glucose levels. The translocation is inhibited by phosphatidylinositol 3-kinase inhibitors, LY294002 and GDC-0941. The PH and C1 domains are responsible for the plasma membrane translocation and the sterile alpha-motif domain negatively regulates the translocation); plasma membrane (isoform diacylglycerol kinase delta-1, but not a splice variant isoform diacylglycerol kinase delta-2 or the other type II isoform diacylglycerol kinase ny-1/2, translocates from the cytoplasm to the plasma membrane in HEK-293 and mouse myoblast C2C12 cells within 5 min in response to high glucose levels. The translocation is inhibited by phosphatidylinositol 3-kinase inhibitors, LY294002 and GDC-0941. The PH and C1 domains are responsible for the plasma membrane translocation and the sterile alpha-motif domain negatively regulates the translocation)
Source tissue: HEK-293 cell

Prodeus, A.; Berno, B.; Topham, M.K.; Epand, R.M. The basis of the substrate specificity of the epsilon isoform of human diacylglycerol kinase is not a consequence of competing hydrolysis of ATP (2013), Chem. Phys. Lipids, 166, 26-30.
Organisms: Homo sapiens
Protein: DGKE (P52429) (isoform diaclyglycerol kinase epsilon)
Substrates and products: ATP + 1-stearoyl-2-arachidonoyl-sn-glycerol -> ADP + 1-stearoyl-2-arachidonoyl-sn-glycerol 3-phosphate; ATP + 1-stearoyl-2-linoleoyl-sn-glycerol -> ADP + 1-stearoyl-2-linoleoyl-sn-glycerol 3-phosphate; water does not compete with diacylglycerol as an acceptor of the gamma-phosphate of ATP. Neither with the highly specific substrate, 1-stearoyl-2-arachidonoyl-sn-glycerol, nor with a less specific substrate, 1-stearoyl-2-linoleoyl-sn-glycerol, is there any evidence for ATP hydrolysis accompanying substrate phosphorylation

Arisz, S.A.; van Wijk, R.; Roels, W.; Zhu, J.K.; Haring, M.A.; Munnik, T. Rapid phosphatidic acid accumulation in response to low temperature stress in Arabidopsis is generated through diacylglycerol kinase (2013), Front. Plant Sci., 4, 01.
Organisms: Arabidopsis thaliana
Function: physiological function (in response to cold temperatures, there is a very fast accumulation of phosphatidic acid in Arabidopsis seedlings and leaf discs. Radiolabeling studies indicate a dominant role of diacylglycerol kinase under these conditions)

DSouza, K.; Epand, R.M. Catalytic activity and acyl-chain selectivity of diacylglycerol kinase epsilon are modulated by residues in and near the lipoxygenase-like motif (2012), J. Mol. Biol., 416, 619-628.
Organisms: Homo sapiens
Protein: DGKE (P52429) (isoform diacylglycerol kinase epsilon)
Substrates and products: ATP + 1,2-diarachidonoyl-sn-glycerol -> ADP + 1,2-diarachidonoyl-sn-glycerol 3-phosphate; ATP + 1,2-dilinoleoyl-sn-glycerol -> ADP + 1,2-dilinoleoyl-sn-glycerol; ATP + 1,2-dioleoyl-sn-glycerol -> ADP + 1,2-dioleoyl-sn-glycerol 3-phosphate; ATP + 1-stearoyl-2-arachidonoyl-sn-glycerol -> ADP + 1-stearoyl-2-arachidonoyl-sn-glycerol 3-phosphate (in wild-type, ratio of enzymic activity of substrates 1-stearoyl-2-linoleoyl-sn-glycerol to 1-stearoyl-2-arachidonoyl-sn-glycerol is 0.109); ATP + 1-stearoyl-2-docosahexaenoyl-sn-glycerol -> ADP + 1-stearoyl-2-docosahexaenoyl-sn-glycerol 3-phosphate (no substrate for wild-type, but substrate for mutant R457Q); ATP + 1-stearoyl-2-linoleoyl-sn-glycerol -> ADP + 1-stearoyl-2-linoleoyl-sn-glycerol 3-phosphate (in wild-type, ratio of enzymic activity of substrates 1-stearoyl-2-linoleoyl-sn-glycerol to 1-stearoyl-2-arachidonoyl-sn-glycerol is 0.109); the cholesterol recognition/interaction amino acid consensus domain adjacent to the lipoxygenase-like motif plays a role in acyl-chain selectivity. Despite the high degree of conservation of the amino acid sequence in this region of the protein, certain mutations result in proteins with higher activity than the wild-type protein. These mutations also result in a selective gain of acyl-chain preferences for diacylglycerols with different acyl-chain profiles. In addition to the lipoxygenase-like motif, adjacent residues also contribute to selectivity for diacylglycerols with specific acyl-chain compositions
KM: Km value of wild-type, 2.35, mutant Y451, 2.07, mutant R457Q, 1.71 mol% 1-stearoyl-2-arachidonoyl-sn-glycerol, respectively, pH 7.2, 22°C
Variants: L447 (residue is required for the cholesterol recognition/interaction amino acid consensus motif, mutation results in a loss of enzymatic activity); L447I (ratio of enzymic activity with substrates 1-stearoyl-2-linoleoyl-sn-glycerol to 1-stearoyl-2-arachidonoyl-sn-glycerol is 0.054); R457K (ratio of enzymic activity with substrates 1-stearoyl-2-linoleoyl-sn-glycerol to 1-stearoyl-2-arachidonoyl-sn-glycerol is 0.217); R457Q (mutation results in the loss of the cholesterol recognition/interaction amino acid consensus motif and the loss of a positively charged residue, resulting in a higher enzymatic activity than wild-type. Ratio of enzymic activity with substrates 1-stearoyl-2-linoleoyl-sn-glycerol to 1-stearoyl-2-arachidonoyl-sn-glycerol is 0.099. Mutant gains preference for substrate 1-stearoyl-2-docosahexaenoyl-sn-glycerol); Y451F (mutation results in a loss of a hydroxyl group and an essential residue of the cholesterol recognition/interaction amino acid consensus motif, leading to a higher activity than the wild-type protein. Ratio of enzymic activity with substrates 1-stearoyl-2-linoleoyl-sn-glycerol to 1-stearoyl-2-arachidonoyl-sn-glycerol is 0.107. Mutant gains preference for substrate 1,2-diarachidonoyl-sn-glycerol, with activities comparable to 1-stearoyl-2-arachidonoyl-sn-glycerol)
Names used: DGKE

Gharbi, S.I.; Rincon, E.; Avila-Flores, A.; Torres-Ayuso, P.; Almena, M.; Cobos, M.A.; Albar, J.P.; Merida, I. Diacylglycerol kinase zeta controls diacylglycerol metabolism at the immunological synapse (2011), Mol. Biol. Cell, 22, 4406-4414.
Organisms: Homo sapiens
Protein: DGKA (P23743), DGKZ (Q13574) (DGKA (P23743): isoform diacalglycerol kinase alpha; DGKZ (Q13574): isoform diacalglycerol kinase zeta)
Activators (+): phorbol-12-myristate-13-acetate (diacylglycerol kinase zeta activity at the T cell receptor is enhanced by phorbol-12-myristate-13-acetate cotreatment)
Function: physiological function (endogenous isoform diacylglycerol kinase alpha is recruited to the T cell receptor complex following T cell receptor/CD28 engagement); physiological function (endogenous isoform diacylglycerol kinase zeta is recruited to the T cell receptor complex following T cell receptor/CD28 engagement. Specific diacylglycerol kinase gene silencing shows that phosphatidic acid production at the activated complex depends mainly on diacylglycerol kinase zeta. At early stages of T cell immunological synapse formation, isoform zeta translocates rapidly to the plasma membrane, where rapid, sustained diacylglycerol accumulation is found)
Localisation: membrane (at early stages of T cell immunological synapse formation, isoform zeta translocates rapidly to the plasma membrane)
Source tissue: JURKAT cell

Atsumi, H.; Kitada, M.; Kanasaki, K.; Koya, D. Reversal of redox-dependent inhibition of diacylglycerol kinase by antioxidants in mesangial cells exposed to high glucose (2011), Mol. Med. Rep., 4, 923-927.
Organisms: Homo sapiens
Source tissue: mesangial cell (diaclyglycerol kinase activity is reduced by oxidative stress in glomerular mesangial cells cultured under high glucose conditions. Antioxidants, including D-alpha-tocopherol and probucol may improve hyperglycemia-induced diacylglycerol-protein kinase C activation by enhancing diacylglycerol kinase activity)
Application: medicine (diaclyglycerol kinase activity is reduced by oxidative stress in glomerular mesangial cells cultured under high glucose conditions. Antioxidants, including D-alpha-tocopherol and probucol may improve hyperglycemia-induced diacylglycerol-protein kinase C activation by enhancing diacylglycerol kinase activity)

Tu-Sekine, B.; Goldschmidt, H.; Petro, E.; Raben, D. Diacylglycerol kinase ?: regulation and stability. (2013), Adv. Biol. Regul., 53, 118-126.
Organisms: Mus musculus
Protein: Dgkq (Q6P5E8)
Natural substrates and products: ATP + 1,2-diacyl-sn-glycerol -> ADP + 1,2-diacyl-sn-glycerol 3-phosphate
Cofactors: ATP
Metals and ions: Mg2+ (required, activates. Phosphatidylserine concentrates Mg2+ ions at the interface); Zn2+ (zinc can play a non-catalytic role in DGK regulation. Pre-incubation of DGK-theta with 0.1 mM zinc ions inhibits the enzyme at pH 6.0-7.5)
Activators (+): isozyme DGK-teta is dependent on an activating accessory protein containing a poly-basic region, the broadening of the pH profile of DGK-theta is also dependent on a PBR-containing activator; phosphatidylserine (broadens the pH-dependent activity when the enzyme is assayed in cytosolic extracts. Phosphatidylserineconcentrates Mg2+ ions at the interface)
Inhibitors (-): no inhibition by ATP, ADP, sodium pyrophosphate, and beta-glycerophosphate; R59022 (is an effective inhibitor of purified DGK-theta in vitro and in vivo); R59949 (is an effective inhibitor of purified DGK-theta in vitro and in vivo)
Function: physiological function (the enzyme plays important roles is the nervous system)
Localisation: cytosol
Source tissue: central nervous system (isozyme DGK-theta shows a striking predominate localization in the nervous system); fibroblast; Neuro-2a cell; Swiss 3T3 cell
Molecular weight: 104000 Da (native PAGE)
pH range: the broadening of the pH profile of DGK-theta is also dependent on a PBR-containing activator
Stability: the enzyme exhibits a mean half-life of approximately 5.1 h in cultured cells; the enzyme is stabilized during prolonged incubations in the presence of phospholipid vesicles, in a diacylglycerol-independent manner
Names used: DGK-theta; diacylglycerol kinase theta; type V DGK

Shulga, Y.V.; Loukov, D.; Ivanova, P.T.; Milne, S.B.; Myers, D.S.; Hatch, G.M.; Umeh, G.; Jalan, D.; Fullerton, M.D.; Steinberg, G.R.; Topham, M.K.; Brown, H.A.; Epand, R.M. Diacylglycerol kinase delta promotes lipogenesis (2013), Biochemistry, 52, 7766-7776.
Organisms: Mus musculus
Protein: gene dgkdelta with two variants delta1 and delta2
Natural substrates and products: ATP + 1,2-diacyl-sn-glycerol -> ADP + 1,2-diacyl-sn-glycerol 3-phosphate
Cofactors: ATP
Function: malfunction (transformed mouse embryo fibroblasts from mice that have a genetic deletion of DGKdelta exhibit decreased levels of many phospholipids and neutral lipids compared with wild-type mouse embryonic fibroblasts. DGKdelta knockout leads to down-regulation of enzymes responsible for fatty acid synthesis and lowers the amount of many lipid species within the cell); physiological function (DGKdelta promotes de novo lipid synthesis is through signal transduction pathways, overview)
Localisation: membrane
Source tissue: brown adipose tissue (DGKdelta is the most abundant isoform in murine brown adipose tissue); embryo; fibroblast (embryonic); heart (DGKdelta is the most abundant isoform in murine heart tissue); liver (DGKdelta and DGKtheta are the most abundant isoforms in murine liver); skeletal muscle (DGKdelta and DGKzeta are the most abundant isoforms in murine muscle tissue); white adipose tissue (DGKdelta is the most abundant isoform in murine white adipose tissue)
Variants: generation of enzyme-deficient DGKdelta-KO mouse embryonic fibroblasts
Cloning: gene dgkdelta, both splicing variants delta1 and delta2 are recombinantly expressed as FLAG-tagged proteins in enzyme-deficient 3T3-L1 pre-adipocytes, real-time RT-PCR enzyme expression analysis during adipocyte differentiation shows that 3T3-L1 preadipocytes transfected with DGKdelta have no evidence of differentiation to adipocytes
Purification: recombinant FLAG-tagged splicing variants delta1 and delta2 from 3T3-L1 pre-adipocytes by affinity chromatography
Application: medicine (the isozyme DGKdelta may be a target for cancer chemotherapy)
Names used: DGKdelta; diacylglycerol kinase delta

Sato, Y.; Murakami, C.; Yamaki, A.; Mizuno, S.; Sakai, H.; Sakane, F. Distinct 1-monoacylglycerol and 2-monoacylglycerol kinase activities of diacylglycerol kinase isozymes (2016), Biochim. Biophys. Acta, 1864, 1170-1176.
Organisms: Homo sapiens, Rattus norvegicus, Sus scrofa
Protein: DGKI (O75912), DGKG (P49619), DGKE (P52429), DGKQ (P52824), DGKZ (Q13574), DGKD (Q16760), DGKK (Q5KSL6), DGKH (Q86XP1) (DGKI (O75912): isozyme iota1; DGKG (P49619): isozyme gamma; isozyme gamma; DGKE (P52429): isozyme epsilon; isozyme epsilon; DGKQ (P52824): isozyme theta; DGKZ (Q13574): isozyme zeta1; DGKD (Q16760): isozyme delta2; isozyme delta2; DGKK (Q5KSL6): isozyme kappa; isozyme kappa; DGKH (Q86XP1): isozyme eta1; isozyme eta1) [Homo sapiens]; Prkcb (P68403) (isozyme beta; isozyme beta) [Rattus norvegicus]; DGKA (P20192) (isozyme alpha; isozyme alpha) [Sus scrofa]
Substrates and products: the enzyme also shows 1-monoacylglycerol kinase (1-MGK) and low 2-monoacylglycerol kinase (2-MGK) activities, cf. EC 2.7.1.94 [Homo sapiens, Sus scrofa, Rattus norvegicus]; the enzyme also shows low 1-monoacylglycerol kinase (1-MGK) and low 2-monoacylglycerol kinase (2-MGK) activities, cf. EC 2.7.1.94 [Homo sapiens]; the enzyme also shows negligible 1-monoacylglycerol kinase (1-MGK) and 2-monoacylglycerol kinase (2-MGK) activities, cf. EC 2.7.1.94 [Homo sapiens]; the enzyme also shows negligible 1-monoacylglycerol kinase (1-MGK) and low 2-monoacylglycerol kinase (2-MGK) activities, cf. EC 2.7.1.94 [Homo sapiens]
Cofactors: ATP [Homo sapiens, Sus scrofa, Rattus norvegicus]
Metals and ions: Mg2+ (required) [Homo sapiens, Sus scrofa, Rattus norvegicus]
Function: evolution (comprehensive analysis on the 1-monoacylglycerol kinase (1-MGK) and 2-monoacylglycerol kinase (2-MGK) activities, EC 2.7.1.94, of ten diacylglyceol kinase (DGK) isozymes, EC 2.7.1.107, from different organisms. Type I (alpha, beta, and gamma), type II (delta, eta, and kappa) and type III (epsilon) DGKs have 7.9-19.2% 2-MGK activity compared to their DGK activities, whereas their 1-MGK activities are below 3.0%. Both the 1-MGK and 2-MGK activities of the type IV DGKs (zeta and iota) are below 1% relative to their DGK activities. Type V DGKtheta has approximately 6% 1-MGK activity and below 2% 2-MGK activity compared to its DGK activity. Purified DGKtheta exhibits the same results, indicating that its 1-MGK activity is intrinsic. DGK isozymes are categorized into three types with respect to their 1-MGK and 2-MGK activities: those having (1) 2-MGK activity relatively stronger than their 1-MGK activity (types I-III), (2) only negligible 1-MGK and 2-MGK activities (type IV), and (3) 1-MGK activity stronger than its 2-MGK activity (type V). The 1-MGK activity of DGKtheta and the 2-MGK activity of DGKalpha are stronger than those of the acylglycerol kinase reported as 1-MGK and 2-MGK to date) [Homo sapiens, Sus scrofa, Rattus norvegicus]; evolution (comprehensive analysis on the 1-monoacylglycerol kinase (1-MGK) and 2-monoacylglycerol kinase (2-MGK) activities, EC 2.7.1.94, of ten diacylglyceol kinase (DGK) isozymes, EC 2.7.1.107, from different organisms. Type I (alpha, beta, and gamma), type II (delta, eta, and kappa) and type III (epsilon) DGKs have 7.9-19.2% 2-MGK activity compared to their DGK activities, whereas their 1-MGK activities are below 3.0%. Both the 1-MGK and 2-MGK activities of the type IV DGKs (zeta and iota) are below 1% relative to their DGK activities. Type V DGKtheta has approximately 6% 1-MGK activity and below 2% 2-MGK activity compared to its DGK activity. Purified DGKtheta exhibits the same results, indicating that its 1-MGK activity is intrinsic. DGK isozymes are categorized into three types with respect to their 1-MGK and 2-MGK activities: those having (1) 2-MGK activity relatively stronger than their 1-MGK activity (types IIII), (2) only negligible 1-MGK and 2-MGK activities (type IV), and (3) 1-MGK activity stronger than its 2-MGK activity (type V). The 1-MGK activity of DGKtheta and the 2-MGK activity of DGKalpha are stronger than those of the acylglycerol kinase reported as 1-MGK and 2-MGK to date) [Homo sapiens]; malfunction (presence or absence of 1-MGK and 2-MGK activities may be essential to the pathophysiological functions of each DGK isozyme) [Homo sapiens, Sus scrofa, Rattus norvegicus]
pH optimum: 7.2 (assay at) [Homo sapiens, Sus scrofa, Rattus norvegicus]
Temperature optimum: 30 °C (assay at) [Homo sapiens, Sus scrofa, Rattus norvegicus]
Cloning: recombinant expression of human His6-tagged DGK isozyme theta from vector pSF-CMV-NH2-His-EKT3 in COS-7 cells [Homo sapiens]; recombinant expression of human p3×FLAG-CMV-DGK isozyme delta2 in COS-7 cells [Homo sapiens]; recombinant expression of human p3×FLAG-CMV-DGK isozyme epsilon in COS-7 cells [Homo sapiens]; recombinant expression of human p3×FLAG-CMV-DGK isozyme eta1 in COS-7 cells [Homo sapiens]; recombinant expression of human p3×FLAG-CMV-DGK isozyme gamma in COS-7 cells [Homo sapiens]; recombinant expression of human p3×FLAG-CMV-DGK isozyme iota1 in COS-7 cells [Homo sapiens]; recombinant expression of human p3×FLAG-CMV-DGK isozyme kappa in COS-7 cells [Homo sapiens]; recombinant expression of human p3×FLAG-CMV-DGK isozyme zeta1 in COS-7 cells [Homo sapiens]; recombinant expression of pig p3×FLAG-CMV-DGK isozyme alpha in COS-7 cells [Sus scrofa]; recombinant expression of rat p3×FLAG-CMV-DGK isozyme beta in COS-7 cells [Rattus norvegicus]
Purification: recombinant human His6-tagged DGK isozyme theta from COS-7 cells by nickel affinity chromatography [Homo sapiens]